Reaction: H+ + NADPH + O2 + ent-Beyerene <-> H2O + NADP+ + ent-Beyer-15-en-19-ol (SABIO-RK)

Arabidopsis thaliana: ent-kaurene monooxygenase (EC 1.14.14.86), KO (Q93ZB2). Source: Characterization of the kaurene oxidase CYP701A3, a multifunctional cytochrome P450 from gibberellin biosynthesis (PMID 20698828).
  - NADPH + O2 + H+ + ent-Beyerene => H2O + ent-Beyer-15-en-19-ol + NADP+; rate law Michaelis-Menten; recombinant; pH 8; kcat 2.5e-07 ± 6.667e-08 mol s^-1 g^-1, concentration(NADPH) 5e-05 M, Km(ent-Beyerene) 2.8e-05 ± 7e-06 M, kcat/Km(ent-Beyerene) 8.333 ± 1.667 l g^-1 s^-1, concentration(ent-Beyerene) 0 to 0.00015 M